Ccnb1-Itpr1-Cdk1 signaling complex
Rattus norvegicus, CORUM

The authors show that cyclins/cyclin-dependent kinases (cdks) directly interact with and modulate IP3-gated Ca2(+) release via phosphorylation.The interaction between IP3R1 and CyB/cdc2 can be seen only in PHA-stimulated cells.

Synonyms: Ccnb1-Itpr1-Cdc2 signaling complex
Functions: mitotic cell cycle; protein phosphorylation; inositol 1,4,5-trisphosphate-sensitive calcium-release channel activity; inositol phosphate-mediated signaling; calcium ion transport
Purification: coimmunoprecipitation
Reference: PMID 16237118

Subunits (3):
- Ccnb1 (cyclin B1): G2/mitotic-specific cyclin-B1
- Cdk1 (cyclin-dependent kinase 1): Cyclin-dependent kinase 1
- Itpr1 (inositol 1,4,5-trisphosphate receptor, type 1): Inositol 1,4,5-trisphosphate receptor type 1
